Pathway: riboflavin biosynthesis
Organism: Shewanella baltica (strain OS155 / ATCC BAA-1091)

Class: Cofactor biosynthesis

Sub-pathway: 2-hydroxy-3-oxobutyl phosphate from D-ribulose 5-phosphate
Step 1 of 1: 3,4-dihydroxy-2-butanone 4-phosphate synthase, gene ribB (Sbal_4219), UniProt A3DAC1, EC 4.1.99.12
  D-ribulose 5-phosphate = (2S)-2-hydroxy-3-oxobutyl phosphate + formate + H(+) [RHEA:18457]
  Cofactors: Mg(2+), Mn(2+)
  Function: Catalyzes the conversion of D-ribulose 5-phosphate to formate and 3,4-dihydroxy-2-butanone 4-phosphate.
  Evidence for the pathway: by sequence model

Sub-pathway: 5-amino-6-(D-ribitylamino)uracil from GTP
Step 1 of 4: GTP cyclohydrolase-2, gene ribA (Sbal_1668), UniProt A3D367, EC 3.5.4.25
  GTP + 4 H2O = 2,5-diamino-6-hydroxy-4-(5-phosphoribosylamino)-pyrimidine + formate + 2 phosphate + 3 H(+) [RHEA:23704]
  Cofactors: Zn(2+)
  Evidence for the pathway: by sequence model

Sub-pathway: riboflavin from 2-hydroxy-3-oxobutyl phosphate and 5-amino-6-(D-ribitylamino)uracil
Step 1 of 2: 6,7-dimethyl-8-ribityllumazine synthase, gene ribH (Sbal_3157), UniProt A3D7C5, EC 2.5.1.78
  (2S)-2-hydroxy-3-oxobutyl phosphate + 5-amino-6-(D-ribitylamino)uracil = 6,7-dimethyl-8-(1-D-ribityl)lumazine + phosphate + 2 H2O + H(+) [RHEA:26152]
  Function: Catalyzes the formation of 6,7-dimethyl-8-ribityllumazine by condensation of 5-amino-6-(D-ribitylamino)uracil with 3,4-dihydroxy-2-butanone 4-phosphate. This is the penultimate step in the biosynthesis of riboflavin.
  Evidence for the pathway: by sequence model
